Reaction: N-hydroxy-L-isoleucine + NADP(+) + H2O = L-isoleucine + O2 + NADPH
Mass and charge balanced.

The same reaction in each source database:
- ModelSEED: NADPH + O2 + L-Isoleucine = H2O + NADP + 2-(hydroxyamino)-3-methylpentanoate

Names: CYP79D3; CYP79D4; L-isoleucine,NADPH:oxygen oxidoreductase (N-hydroxylating); RXN-9636.c; isoleucine N-monooxygenase; RXN-9636.v

Source identifiers: ModelSEED rxn25721, ModelSEED rxn25722
MetaNetX MNXR177528
